Left side:
- N-(15Z-tetracosenoyl)-sphing-4-enine [N-(15Z)-tetracosenoylsphingosine] (inside): CHEBI:74450; formula C42H81NO3, charge 0; SMILES CCCCCCCC/C=C\CCCCCCCCCCCCCC(=O)N[C@@H](CO)[C@H](O)/C=C/CCCCCCCCCCCCC
Right side:
- N-(15Z-tetracosenoyl)-sphing-4-enine [N-(15Z)-tetracosenoylsphingosine] (outside): CHEBI:74450; formula C42H81NO3, charge 0; SMILES CCCCCCCC/C=C\CCCCCCCCCCCCCC(=O)N[C@@H](CO)[C@H](O)/C=C/CCCCCCCCCCCCC
Reaction SMILES (left to right): CCCCCCCC/C=C\CCCCCCCCCCCCCC(=O)N[C@@H](CO)[C@H](O)/C=C/CCCCCCCCCCCCC>>CCCCCCCC/C=C\CCCCCCCCCCCCCC(=O)N[C@@H](CO)[C@H](O)/C=C/CCCCCCCCCCCCC
Status: approved, transport across a membrane, chemically balanced.

Enzymes curated in Swiss-Prot (5 proteins, 5 organisms):
- Homo sapiens (Human): CERT1, Ceramide transfer protein (Q9Y5P4; experimental; PMID:15596449)
- Bos taurus (Bovine): CERT1, Ceramide transfer protein (Q9GKI7; by similarity)
- Cricetulus griseus (Chinese hamster) (Cricetulus barabensis griseus): CERT1, Ceramide transfer protein (Q6VVX2; by similarity)
- Mus musculus (Mouse): Cert1, Ceramide transfer protein (Q9EQG9; by similarity)
- Pongo abelii (Sumatran orangutan) (Pongo pygmaeus abelii): CERT1, Ceramide transfer protein (Q5R6M6; by similarity)

Literature: PMID:15596449

These participants make up RHEA:86003: N-(15Z-tetracosenoyl)-sphing-4-enine(in) = N-(15Z-tetracosenoyl)-sphing-4-enine(out)
Specific form of: an N-acylsphing-4-enine(in) = an N-acylsphing-4-enine(out) (RHEA:76987)
